LGR4 mutation
KEGG variant 55366v1, Homo sapiens
Type: Loss of function
Gene: LGR4  leucine rich repeat containing G protein-coupled receptor 4

## Variations
- mutations; OmimVar: 606666

## Networks
- WNT signaling (nt06505)

## Diseases
- Osteoporosis (H01593)

## References
- Martinez-Gil N et al. Wnt Pathway Extracellular Components and Their Essential Roles in Bone Homeostasis. Genes (Basel) 13:138 (2022) doi:10.3390/genes13010138
- Doherty L and Sanjay A. LGRs in Skeletal Tissues: An Emerging Role for Wnt-Associated Adult Stem Cell Markers in Bone. JBMR Plus 4:e10380 (2020) doi:10.1002/jbm4.10380
